Reaction catalysed:
- ATP + (deoxyribonucleotide)n-3'-hydroxyl + 5'-phospho-(deoxyribonucleotide)m = (deoxyribonucleotide)n+m + AMP + diphosphate
- ADP + (deoxyribonucleotide)n-3'-hydroxyl + 5'-phospho-(deoxyribonucleotide)m = (deoxyribonucleotide)n+m + AMP + phosphate
- GTP + (deoxyribonucleotide)n-3'-hydroxyl + 5'-phospho-(deoxyribonucleotide)m = (deoxyribonucleotide)n+m + GMP + diphosphate
Cofactors recorded on its proteins: Mg(2+) (4), Mn(2+) (4)

Swiss-Prot proteins (4 in 4 organisms):
- Aeropyrum pernix (strain ATCC 700893 / DSM 11879 / JCM 9820 / NBRC 100138 / K1): lig (Q9YD18)
- Hyperthermus butylicus (strain DSM 5456 / JCM 9403 / PLM1-5): lig (A2BJX6)
- Staphylothermus marinus (strain ATCC 43588 / DSM 3639 / JCM 9404 / F1): lig (A3DP49)
- Sulfophobococcus zilligii: lig (D2CJS7)

This is EC 6.5.1.7, DNA ligase (ATP, ADP or GTP).
Class: Ligases (EC 6.-.-.-) > Forming phosphoric ester bonds (EC 6.5.-.-) > Forming phosphoric ester bonds (EC 6.5.1.-)
Comments:
- The enzymes from the archaea Hyperthermus butylicus and Sulfophobococcus zilligii are active with ATP, ADP or GTP.
- They show no activity with NAD(+).
- The enzyme catalyzes the ligation of DNA strands with 3'-hydroxyl and 5'-phosphate termini, forming a phosphodiester and sealing certain types of single-strand breaks in duplex DNA.
- Catalysis occurs by a three-step mechanism, starting with the activation of the enzyme by ATP, ADP, or GTP, forming a phosphoramide bond between adenylate/guanylate and a lysine residue.
- The nucleotide is then transferred to the 5'-phosphate terminus of the substrate, forming the capped structure 5'-(5'-diphosphoadenosine/guanosine)-[DNA].
- Finally, the enzyme catalyzes a nucleophilic attack of the 3'-OH terminus on the capped terminus, which results in formation of the phosphodiester bond and release of the nucleotide.
- Different from EC 6.5.1.1 and EC 6.5.1.6, which cannot utilize GTP.
